ATXN1 (Homo sapiens): relations recorded in PhosphoSitePlus

ATXN1 has its phosphorylation controlled by AKT1 [PMID 12741986, 12757707, 15757972, 15824120, 17540008, 20037628 and 18 more]; PRKACA [PMID 12741986, 12757707, 15757972, 15824120, 17540008, 20037628 and 18 more]; RPS6KA2 [PMID 12741986, 12757707, 15757972, 15824120, 17540008, 20037628 and 18 more]; RPS6KA4 [PMID 12741986, 12757707, 15757972, 15824120, 17540008, 20037628 and 18 more]; RPS6KA5 [PMID 12741986, 12757707, 15757972, 15824120, 17540008, 20037628 and 18 more].